lipid-dependent phytate biosynthesis II (via Ins(1,3,4)P3)

Organism: Arabidopsis thaliana
Source: AraCyc 15.0

Reaction steps:
1. D-myo-inositol (1,3,4)-trisphosphate + ATP => H+ + D-myo-inositol (1,3,4,6)-tetrakisphosphate + ADP (EC 2.7.1.159; 2.7.1.133-RXN)
   enzyme: Ins(1,3,4)P3 6-kinase, encoded by AT5G16760.1; evidence: experimental, PMID 9126335
   enzyme: inositol-1,3,4-trisphosphate 5/6-kinase, encoded by AT4G33770.1, AT4G08170.2, AT2G43980.1; evidence: computational, experimental, PMID 17698066
2. D-myo-inositol (1,3,4,6)-tetrakisphosphate + ATP => H+ + 1D-myo-inositol (1,2,3,4,6)-pentakisphosphate + ADP (EC 2.7.1; RXN-7185)
   enzyme: polyphosphate 2-kinase, encoded by IPK1 (AT5G42810.1); evidence: experimental, PMID 16107538
   enzyme: AT1G59312, encoded by AT1G59312.1; evidence: computational
   enzyme: AT1G59171.1, encoded by AT1G59171.1; evidence: computational
   enzyme: AT1G22100, encoded by AT1G22100.1; evidence: computational
   enzyme: AT1G58936, encoded by AT1G58936.1; evidence: computational
   enzyme: AT1G58643, encoded by AT1G58643.1; evidence: computational
3. 1D-myo-inositol (1,2,3,4,6)-pentakisphosphate + ATP => H+ + phytate + ADP (EC 2.7.1.140; RXN-7186)
   enzyme: polyphosphate 5-kinase, encoded by IPK2β (AT5G61760.1); evidence: experimental, PMID 12226109, 16107538
   enzyme: inositol-tetrakisphosphate 5-kinase, encoded by AT5G07370.1; evidence: computational
   enzyme: polyphosphate 5-kinase, encoded by IPK2α (AT5G07370.2); evidence: experimental, PMID 12226109
4. D-myo-inositol (1,3,4)-trisphosphate + ATP => H+ + D-myo-inositol (1,3,4,5)-tetrakisphosphate + ADP (EC 2.7.1.159; 2.7.1.139-RXN)
   enzyme: inositol-1,3,4-trisphosphate 5/6-kinase, encoded by AT4G08170.2, AT4G33770.1, AT2G43980.1; evidence: computational, experimental, PMID 17698066
   enzyme: Ins(1,3,4)P3 5-kinase, encoded by AT5G16760.1; evidence: experimental, PMID 9126335
5. D-myo-inositol (1,3,4,5)-tetrakisphosphate + ATP => H+ + D-myo-inositol 1,3,4,5,6-pentakisphosphate + ADP (EC 2.7.1.151; RXN-7184)
   enzyme: polyphosphate 6-kinase, encoded by IPK2α (AT5G07370.2); Km D-myo-inositol (1,3,4,5)-tetrakisphosphate 15.5 µM; evidence: experimental, PMID 12226109. Note: Other kinetic parameters for the recombinant (E.coli) AtIpk2α with respect to Ins(1,3,4,5)P4 are: Vmax 0.096 μmol.min^-1.min^-1.mg protein^-1 and Vmax/Km 0.0062 [PMID 12226109].
   enzyme: inositol-polyphosphate multikinase, encoded by AT5G07370.1; evidence: computational
   enzyme: polyphosphate 6-kinase, encoded by IPK2β (AT5G61760.1); evidence: experimental, PMID 12226109, 16107538
6. D-myo-inositol (1,3,4,6)-tetrakisphosphate + ATP => H+ + D-myo-inositol 1,3,4,5,6-pentakisphosphate + ADP (EC 2.7.1.140; 2.7.1.140-RXN)
   enzyme: inositol-tetrakisphosphate 5-kinase, encoded by AT5G07370.1; evidence: computational
   enzyme: polyphosphate 5-kinase, encoded by IPK2β (AT5G61760.1); evidence: experimental, PMID 12226109, 16107538
   enzyme: polyphosphate 5-kinase, encoded by IPK2α (AT5G07370.2); evidence: experimental, PMID 12226109
   follows step 1
7. D-myo-inositol 1,3,4,5,6-pentakisphosphate + ATP => H+ + phytate + ADP (EC 2.7.1.158; RXN-7163)
   enzyme: inositol-pentakisphosphate 2-kinase, encoded by AT1G59312.1, AT1G58643.1, AT1G22100.1, AT1G59171.1, AT1G58936.1; evidence: computational
   enzyme: polyphosphate 2-kinase, encoded by IPK1 (AT5G42810.1); Km D-myo-inositol 1,3,4,5,6-pentakisphosphate 4.3 µM; evidence: experimental, PMID 16107538. Note: Other kinetic parameters for the recombinant (E.coli) AtIpk1 with respect to Ins(1,3,4,5,6)P5 are: Vmax 0.200 μmol.min^-1.min^-1.mg protein^-1 (see supplementary data of [PMID 16107538]).
   follows step 5

Genes (12): ITPK1, AT4G33770, AT4G08170, ITPK4, IPK1, AT1G59312, AT1G59171, AT1G22100, AT1G58936, AT1G58643, IPK2BETA, IPK2a

Identifier: PWY-4562
Synonyms: lipid-dependent phytic acid biosynthesis II (via Ins(1,3,4)P3); lipid-dependent InsP6 biosynthesis II (via Ins(1,3,4)P3)
Pathway class: Cyclitols Biosynthesis; Cyclitol Degradation
Part of: superpathway of lipid-dependent phytate biosynthesis
Linked pathways: D-myo-inositol 1,3,4,5,6-pentakisphosphate -> lipid-dependent phytate biosynthesis I (via Ins(1,4,5)P3)
Evidence: experimental
References: PMID 16107538

Summary:
General Information: Phytate (phytic acid) is the most abundant myo-inositol phosphate (hexakisphosphate) in plant cells. Phytate serves as a storage form of myo-inositol, phosphate and mineral nutrients for utilization during seed germination and seedling growth. It is deposited within single-membrane storage organelles referred to as protein bodies and is usually present as mixed complexes with minerals (K+, Mg2+, Ca2+, Fe2+, Zn2+) known as phytin [PMID 11590064, 8744268]. Up to 80% of the total seed phosphorus is stored in phytin [PMID 15700415]. Although phytate is found in large quantities in seeds, it is also present in other plant tissues and organs such as pollen, roots, tuber and turions (for review see [PMID 14568069]). The potential of phytate to form very stable complexes with mineral and proteins confers upon this molecule its notorious antinutritional properties. Humans and monogastric animals lack the hydrolytic phytases in their digestive tract. Therefore, the high concentrations of phytate in food grains and its ability to chelate mineral cations compromise mineral absorption. Undigested phytate in animal waste also contributes to eutrophication and environmental phosphorus pollution [PMID 11590064, 11906835]. Currently, little is known of the biosynthesis of phytate. There appears to be several routes of synthesis: a lipid-dependent route which uses Ins(1,4,5)P3 produced from phosphatidylinositol 4,5-biphosphate hydrolysis by phospholipase C (see phospholipases), and a lipid-independent route relying on the phosphorylation of myo-inositol or Ins(3)P.

This Pathway in Plants: In this pathway, phytate is also obtained from the successive phosphorylation of Ins(1,4,5)P3 released from PtdIns(4,5)P2 (phosphatidylinositol 4,5-biphosphate) by the action of a specific phospholipase C, as is the case in lipid-dependent phytate biosynthesis I (via Ins(1,4,5)P3). The utilization of lipid-derived Ins(1,4,5)P3, however, is indirect in that it first requires the conversion of Ins(1,4,5)P3 to Ins(1,3,4)P3. This presumably occurs through the action of a 3-kinase which produces Ins(1,3,4,5)P4, which is then hydrolyzed by a 5-phosphatase to produce Ins(1,3,4)P3 [PMID 14568069]. Ins(1,3,4)P3 is then converted by a type of Ins trisphosphate kinases which do not recognize Ins(1,4,5)P3 as substrate: an Ins(1,3,4)P3 5-/6-kinase. The following phosphorylation steps are catalyzed by the same enzymes used in lipid-dependent phytate biosynthesis I (via Ins(1,4,5)P3): an Ins(1,4,5)P3 3-/5-/6-kinase, which in Arabidopsis thaliana is encoded by two genes, AtIPK2α andAtIPK2β; and an inositol polyphosphate 2-kinase, encoded by the Arabidopsis AtIPK1 gene. All of these proteins can catalyze the conversion of several inositol phosphates.
